Organism: Homo sapiens
Source: CellPhoneDB v5

Ligand -> receptor pairs (+ joins subunits):
1. UTS2 -> UTS2R (ligand-receptor)
2. UCN -> CRHR1 (ligand-receptor)
3. UCN -> CRHR2 (ligand-receptor)
4. UTS2B -> UTS2R (ligand-receptor)
5. UCN3 -> CRHR2 (ligand-receptor)
6. UCN2 -> CRHR1 (ligand-receptor)
7. UCN2 -> CRHR2 (ligand-receptor)

Ligand-side genes: UCN (Urocortin); UCN2 (Urocortin-2); UCN3 (Urocortin-3); UTS2 (Urotensin-2); UTS2B (Urotensin-2B)
Receptor genes: CRHR1 (Corticotropin-releasing hormone receptor 1); CRHR2 (Corticotropin-releasing hormone receptor 2); UTS2R (Urotensin-2 receptor)

Signalling family: Signaling by Urocortin/Urotensin